RPL15: innate immunity interactions
Curated in InnateDB. Organism: Homo sapiens.

RNF2 interacts with RPL15 (physical association). anti bait coimmunoprecipitation, epithelial cell, prostate gland, PMID 24457600; affinity chromatography technology, PMID 24457600
ZNF707 interacts with RPL15 (physical association). anti tag coimmunoprecipitation, epithelial cell, embryonic kidney cell line, PMID 26186194
ZRSR2 interacts with RPL15 (physical association). anti tag coimmunoprecipitation, epithelial cell, embryonic kidney cell line, PMID 26186194